# E3 ubiquitin-protein ligase RNFT2
KEGG ortholog K28516
Symbol: RNFT2

## Functional classification
  KEGG Orthology (KO) > Brite Hierarchies > Protein families: genetic information processing > Ubiquitin system
  Ubiquitin system > Ubiquitin ligases (E3) > Single Ring-finger type E3 > Other single Ring-finger type E3

## Genes in model organisms
  Homo sapiens (human): RNFT2
  Mus musculus (house mouse): Rnft2
  Drosophila melanogaster (fruit fly): CG13605
  Arabidopsis thaliana (thale cress): AT5G01960
  Rattus norvegicus (rat): Rnft2
  Danio rerio (zebrafish): rnft2
  Oryza sativa japonica (Japanese rice): 4338390

## References
  Tong Y et al. The RNFT2/IL-3Ralpha axis regulates IL-3 signaling and innate immunity. JCI Insight 5:133652 (2020) doi:10.1172/jci.insight.133652
